L-asparagine biosynthesis in Asparagus officinalis (Garden asparagus)

Class: Amino-acid biosynthesis

Sub-pathway: L-asparagine from L-aspartate (L-Gln route)
Step 1 of 1: Asparagine synthetase [glutamine-hydrolyzing], UniProt P31752, EC 6.3.5.4
  L-aspartate + L-glutamine + ATP + H2O = L-asparagine + L-glutamate + AMP + diphosphate + H(+) [RHEA:12228]
